Ortholog: probable transcriptional regulator
KEGG ortholog K07471
Symbol: ygiV

Functional classification
* KEGG Orthology (KO) > Brite Hierarchies > Protein families: genetic information processing > Transcription factors
* Transcription factors > Prokaryotic type > Other transcription factors > Others

Genes in model organisms
* Escherichia coli K-12 MG1655: ygiV

Cross-references
* COG: COG3449

References
* Zhang XS et al. Escherichia coli transcription factor YncC (McbR) regulates colanic acid and biofilm formation by repressing expression of periplasmic protein YbiM (McbA). ISME J 2:615-31 (2008) PMID:18309357
